hsa-miR-4704-5p
Homo sapiens, miRTarBase

Content: experimentally tested microRNA to target interactions; genes are those of the organism named

Weak evidence from HITS-CLIP, PMID 19536157 (1):
- ATP6V1A (ATPase H+ transporting V1 subunit A)

Weak evidence from HITS-CLIP, PMID 21572407 (3):
- GREB1L (GREB1 like retinoic acid receptor coactivator)
- PDE12 (phosphodiesterase 12)
- UGT2B4 (UDP glucuronosyltransferase family 2 member B4)

Weak evidence from HITS-CLIP, PMID 23313552 (2):
PUM1, ZNF394

Weak evidence from HITS-CLIP, PMID 23824327 (4):
CAMK2G, PIP4P2, POLR3K, SCOC

Weak evidence from HITS-CLIP, PMID 24906430 (3):
- TMEM79 (transmembrane protein 79)
- WSCD2 (WSC domain sialate O sulfotransferase 2)
- NKTR (natural killer cell triggering receptor)

Weak evidence from HITS-CLIP, PMID 27418678 (1):
WDFY3

Weak evidence from PAR-CLIP, HITS-CLIP, PMID 21572407 (1):
- POP7 (POP7 ribonuclease P/MRP subunit)

Weak evidence from PAR-CLIP, PMID 20371350 (1):
- SOX5 (SRY-box transcription factor 5)

Weak evidence from PAR-CLIP, PMID 21572407 (3):
- CRNKL1 (crooked neck pre-mRNA splicing factor 1)
- FMNL2 (formin like 2)
- SPCS3 (signal peptidase complex subunit 3)

Weak evidence from PAR-CLIP, PMID 22012620 (6):
- BRWD3 (bromodomain and WD repeat domain containing 3)
- ID4 (inhibitor of DNA binding 4)
- JMY (junction mediating and regulatory protein, p53 cofactor)
- MAGI2 (membrane associated guanylate kinase, WW and PDZ domain containing 2)
- TGIF2LX (TGFB induced factor homeobox 2 like X-linked)
- VEZF1 (vascular endothelial zinc finger 1)

Weak evidence from PAR-CLIP, PMID 22100165 (1):
- ZNF772 (zinc finger protein 772)

Weak evidence from PAR-CLIP, PMID 22291592 (4):
SCO1 MAST3 MKRN3 EBAG9

Weak evidence from PAR-CLIP, PMID 23446348 (4):
RAI1, SEPTIN2, CSMD1, PPP3R1

Weak evidence from PAR-CLIP, PMID 23592263 (6):
EIF1, RNF38, SLC38A2, DAZAP2, PEG10, ZFP42

Weak evidence from PAR-CLIP, PMID 27292025 (1):
- ADAM22 (ADAM metallopeptidase domain 22)
